Pathway: peptidoglycan biosynthesis
Organism: Streptococcus agalactiae serotype V (strain ATCC BAA-611 / 2603 V/R)

Class: Cell wall biogenesis

Member: D-alanine--D-alanine ligase, gene ddl (SAG0767), UniProt Q8E0G6, EC 6.3.2.4
  2 D-alanine + ATP = D-alanyl-D-alanine + ADP + phosphate + H(+) [RHEA:11224]
  Cofactors: Mg(2+), Mn(2+)
  Location: Cytoplasm
  Evidence for the pathway: by sequence model
Member: Phospho-N-acetylmuramoyl-pentapeptide-transferase, gene mraY (SAG0288), UniProt Q8E1R5, EC 2.7.8.13
  UDP-N-acetyl-alpha-D-muramoyl-L-alanyl-gamma-D-glutamyl-L-lysyl-D-alanyl-D-alanine + di-trans,octa-cis-undecaprenyl phosphate = Mur2Ac(oyl-L-Ala-gamma-D-Glu-L-Lys-D-Ala-D-Ala)-di-trans,octa-cis-undecaprenyl diphosphate + UMP [RHEA:21920]
  Cofactors: Mg(2+)
  Location: Cell membrane; Multi-pass membrane protein
  Function: Catalyzes the initial step of the lipid cycle reactions in the biosynthesis of the cell wall peptidoglycan: transfers peptidoglycan precursor phospho-MurNAc-pentapeptide from UDP-MurNAc-pentapeptide onto the lipid carrier undecaprenyl phosphate, yielding undecaprenyl-pyrophosphoryl-MurNAc-pentapeptide, known as lipid I.
  Evidence for the pathway: by sequence model
Member: UDP-N-acetylglucosamine 1-carboxyvinyltransferase 1, gene murA1 (SAG0843), UniProt Q8E091, EC 2.5.1.7
  phosphoenolpyruvate + UDP-N-acetyl-alpha-D-glucosamine = UDP-N-acetyl-3-O-(1-carboxyvinyl)-alpha-D-glucosamine + phosphate [RHEA:18681]
  Location: Cytoplasm
  Function: Cell wall formation. Adds enolpyruvyl to UDP-N-acetylglucosamine.
  Evidence for the pathway: by sequence model
Member: UDP-N-acetylglucosamine 1-carboxyvinyltransferase 2, gene murA2 (SAG0866), UniProt Q8E069, EC 2.5.1.7
  phosphoenolpyruvate + UDP-N-acetyl-alpha-D-glucosamine = UDP-N-acetyl-3-O-(1-carboxyvinyl)-alpha-D-glucosamine + phosphate [RHEA:18681]
  Location: Cytoplasm
  Evidence for the pathway: by sequence model
Member: UDP-N-acetylenolpyruvoylglucosamine reductase, gene murB (SAG1112), UniProt P65465, EC 1.3.1.98
  UDP-N-acetyl-alpha-D-muramate + NADP(+) = UDP-N-acetyl-3-O-(1-carboxyvinyl)-alpha-D-glucosamine + NADPH + H(+) [RHEA:12248]
  Cofactors: FAD
  Location: Cytoplasm
  Function: Cell wall formation.
  Evidence for the pathway: by sequence model
Member: UDP-N-acetylmuramate--L-alanine ligase, gene murC (SAG1615), UniProt Q8DY77, EC 6.3.2.8
  UDP-N-acetyl-alpha-D-muramate + L-alanine + ATP = UDP-N-acetyl-alpha-D-muramoyl-L-alanine + ADP + phosphate + H(+) [RHEA:23372]
  Location: Cytoplasm
  Evidence for the pathway: by sequence model
Member: UDP-N-acetylmuramoylalanine--D-glutamate ligase, gene murD (SAG0475), UniProt Q8E186, EC 6.3.2.9
  UDP-N-acetyl-alpha-D-muramoyl-L-alanine + D-glutamate + ATP = UDP-N-acetyl-alpha-D-muramoyl-L-alanyl-D-glutamate + ADP + phosphate + H(+) [RHEA:16429]
  Location: Cytoplasm
  Evidence for the pathway: by sequence model
Member: UDP-N-acetylmuramoyl-L-alanyl-D-glutamate--L-lysine ligase, gene murE (SAG1391), UniProt Q8DYT2, EC 6.3.2.7
  UDP-N-acetyl-alpha-D-muramoyl-L-alanyl-D-glutamate + L-lysine + ATP = UDP-N-acetyl-alpha-D-muramoyl-L-alanyl-gamma-D-glutamyl-L-lysine + ADP + phosphate + H(+) [RHEA:17969]
  Location: Cytoplasm
  Function: Catalyzes the addition of L-lysine to the nucleotide precursor UDP-N-acetylmuramoyl-L-alanyl-D-glutamate (UMAG) in the biosynthesis of bacterial cell-wall peptidoglycan.
  Evidence for the pathway: by sequence model
Member: UDP-N-acetylglucosamine--N-acetylmuramyl-(pentapeptide) pyrophosphoryl-undecaprenol N-acetylglucosamine transferase, gene murG (SAG0476), UniProt Q8CX15, EC 2.4.1.227
  Mur2Ac(oyl-L-Ala-gamma-D-Glu-L-Lys-D-Ala-D-Ala)-di-trans,octa-cis-undecaprenyl diphosphate + UDP-N-acetyl-alpha-D-glucosamine = beta-D-GlcNAc-(1->4)-Mur2Ac(oyl-L-Ala-gamma-D-Glu-L-Lys-D-Ala-D-Ala)-di-trans,octa-cis-undecaprenyl diphosphate + UDP + H(+) [RHEA:23192]
  Location: Cell membrane; Peripheral membrane protein; Cytoplasmic side
  Function: Cell wall formation. Catalyzes the transfer of a GlcNAc subunit on undecaprenyl-pyrophosphoryl-MurNAc-pentapeptide (lipid intermediate I) to form undecaprenyl-pyrophosphoryl-MurNAc-(pentapeptide)GlcNAc (lipid intermediate II).
  Evidence for the pathway: by sequence model
Member: Glutamate racemase, gene murI (SAG1600), UniProt Q8DY92, EC 5.1.1.3
  L-glutamate = D-glutamate [RHEA:12813]
  Evidence for the pathway: by sequence model
